Regulated entity: Ile-tRNA(Ile)
Type: small molecule
Organism: Homo sapiens
Identifier: CHEBI:29160

Curated causal relations that act on it:
Multiaminoacyl-tRNA synthetase (complex: EEF1E1, EPRS1, DARS1, IARS1, QARS1, RARS1, MARS1, AIMP1, AIMP2, KARS1, LARS1) up-regulates the quantity of Ile-tRNA(Ile) (small molecule) by chemical modification.
  Evidence (PMID 28271488; Homo sapiens): Aminoacyl-tRNA synthetases (AARSs) are essential enzymes that specifically aminoacylate one tRNA molecule by the cognate amino acid. In mammals, nine synthetases, those specific for amino acids Arg, Asp, Gln, Glu, Ile, Leu, Lys, Met and Pro, associate into a multi-aminoacyl-tRNA synthetase complex, an association which is believed to play a key role in the cellular organization of translation, but also in the regulation of the translational and nontranslational functions of these enzymes.

isoleucine (small molecule) up-regulates the quantity of Ile-tRNA(Ile) (small molecule) as its precursor.
  Evidence (PMID 28271488; Homo sapiens): Aminoacyl-tRNA synthetases (AARSs) are essential enzymes that specifically aminoacylate one tRNA molecule by the cognate amino acid. In mammals, nine synthetases, those specific for amino acids Arg, Asp, Gln, Glu, Ile, Leu, Lys, Met and Pro, associate into a multi-aminoacyl-tRNA synthetase complex, an association which is believed to play a key role in the cellular organization of translation, but also in the regulation of the translational and nontranslational functions of these enzymes.

tRNA(Ile) (small molecule) up-regulates the quantity of Ile-tRNA(Ile) (small molecule) as its precursor.
  Evidence (PMID 28271488; Homo sapiens): Aminoacyl-tRNA synthetases (AARSs) are essential enzymes that specifically aminoacylate one tRNA molecule by the cognate amino acid. In mammals, nine synthetases, those specific for amino acids Arg, Asp, Gln, Glu, Ile, Leu, Lys, Met and Pro, associate into a multi-aminoacyl-tRNA synthetase complex, an association which is believed to play a key role in the cellular organization of translation, but also in the regulation of the translational and nontranslational functions of these enzymes.

EEF1A1 (Elongation factor 1-alpha 1) up-regulates Ile-tRNA(Ile) (small molecule) by relocalization.
  Evidence (PMID 23699257; Homo sapiens): During protein synthesis, eEF1A binds to and delivers aminoacylated tRNAs (aa-tRNAs) to the elongating ribosome (Fig. 1). GTP bound to eEF1A is hydrolyzed upon codon-anticodon match between an aa-tRNA in the A site of the ribosome and mRNA bound to the ribosome.

EEF1A1P5 (Putative elongation factor 1-alpha-like 3) up-regulates Ile-tRNA(Ile) (small molecule) by relocalization.
  Evidence (PMID 23699257; Homo sapiens): During protein synthesis, eEF1A binds to and delivers aminoacylated tRNAs (aa-tRNAs) to the elongating ribosome (Fig. 1). GTP bound to eEF1A is hydrolyzed upon codon-anticodon match between an aa-tRNA in the A site of the ribosome and mRNA bound to the ribosome.

EEF1A2 (Elongation factor 1-alpha 2) up-regulates Ile-tRNA(Ile) (small molecule) by relocalization.
  Evidence (PMID 23699257; Homo sapiens): During protein synthesis, eEF1A binds to and delivers aminoacylated tRNAs (aa-tRNAs) to the elongating ribosome (Fig. 1). GTP bound to eEF1A is hydrolyzed upon codon-anticodon match between an aa-tRNA in the A site of the ribosome and mRNA bound to the ribosome.